MNXR161970: Phospholipid: diacylglycerol acyltransferase (16:0/20:5(5Z,8Z,11Z,14Z,17Z)/16:0)

Reaction: 1,2-Diacyl-sn-glycerol(16:0/20:5(5Z,8Z,11Z,14Z,17Z)) (MNXM1091517) + Phosphatidylcholine(22:6(4Z,7Z,10Z,13Z,16Z,19Z)/16:0) (MNXM1093810) = 1-22:6(4Z,7Z,10Z,13Z,16Z,19Z)-2-lysophosphatidylcholine (MNXM1091655) + Triacylglycerol (16:0/20:5(5Z,8Z,11Z,14Z,17Z)/16:0) (MNXM1094180)
Not balanced or not checked.

The same reaction in each source database:
- BiGG PLDAGAT_PALM_EPA_PALM_PC_7_c (Phospholipid: diacylglycerol acyltransferase (16:0/20:5(5Z,8Z,11Z,14Z,17Z)/16:0)): 1-22:6(4Z,7Z,10Z,13Z,16Z,19Z)-2-lysophosphatidylcholine + Triacylglycerol (16:0/20:5(5Z,8Z,11Z,14Z,17Z)/16:0) = 1,2-Diacyl-sn-glycerol(16:0/20:5(5Z,8Z,11Z,14Z,17Z)) + Phosphatidylcholine(22:6(4Z,7Z,10Z,13Z,16Z,19Z)/16:0)
